CoproporphyrinogenI (cpd03416) in ModelSEED biochemistry

formula C36H40N4O8, charge -4, mass 656.0; SMILES Cc1c2[nH]c(c1CCC(=O)[O-])Cc1[nH]c(c(CCC(=O)[O-])c1C)Cc1[nH]c(c(CCC(=O)[O-])c1C)Cc1[nH]c(c(CCC(=O)[O-])c1C)C2; InChIKey WIUGGJKHYQIGNH-UHFFFAOYSA-J

Synonyms: 3,3',3'',3'''-(3,8,13,18-tetramethyl-5,10,15,20,22,24-hexahydroporphyrin-2,7,12,17-tetrayl)tetrapropanoate; 3,8,13,18-tetramethyl-5,10,15,20,22,24-hexahydroporphyrin-2,7,12,17-tetrapropanoate; 3,8,13,18-tetramethyl-5,10,15,20,22,24-hexahydroporphyrin-2,7,12,17-tetrapropionate; Coproporphyrinogen I; coproporphyrinogen I

KEGG C05768; MetaCyc COPROPORPHYRINOGEN_I; ChEBI 62631; BiGG cpppg1

Formed in:
- 4 H+ + UroporphyrinogenI => 4 CO2 + CoproporphyrinogenI (rxn03384, EC 4.1.1.37)
Consumed in:
- CoproporphyrinogenI + A <=> 6 H+ + Coproporphyrin I + AH2 (rxn06827)
- NADP + CoproporphyrinogenI <=> NADPH + 5 H+ + Coproporphyrin I (rxn35386)